LGMN
Organism: Homo sapiens

Complexes listed under this subunit:
CST6, LGMN [PDB; PDB:4n6n, PDB:4n6o]
LGMN x2 [PDB; PDB:7fqi, PDB:7fql, PDB:7fqh, PDB:4fgu, PDB:7fqj, PDB:5lub, PDB:7fqk, PDB:4awb]